Organism: Homo sapiens
Source: TRRUST v2
Content: regulatory links found by sentence-based text mining and checked by hand

Activated targets (9):
- HLA-A (major histocompatibility complex, class I, A): PMID 10329350
- HLA-B (major histocompatibility complex, class I, B): PMID 11053628
- HLA-C (major histocompatibility complex, class I, C): PMID 11053628
- HLA-DMA (major histocompatibility complex, class II, DM alpha): PMID 9300700, 7495736
- HLA-DMB (major histocompatibility complex, class II, DM beta): PMID 9300700, 9600954, 11332992, 11889043, 7495736
- HLA-DOA (major histocompatibility complex, class II, DO alpha): PMID 11823510
- HLA-DOB (major histocompatibility complex, class II, DO beta): PMID 11823510
- HLA-DRA (major histocompatibility complex, class II, DR alpha): PMID 9600954, 10886240, 11429551, 11889043, 9300692
- PSMC5 (proteasome 26S subunit, ATPase 5): PMID 22771340

Repressed targets (5):
- COL1A1 (collagen type I alpha 1 chain): PMID 16439692
- COL1A2 (collagen type I alpha 2 chain): PMID 16439692, 15247294
- MMP9 (matrix metallopeptidase 9): PMID 15247301
- S100A4 (S100 calcium binding protein A4): PMID 17143014
- SIRT1 (sirtuin 1): PMID 22064865

Targets reported both ways (1):
- IL4 (interleukin 4): PMID 10946277, 17645498

Targets, direction not stated (16):
- CREBBP (CREB binding lysine acetyltransferase): PMID 9858618
- FASLG (Fas ligand): PMID 14563113
- HLA-DPB1 (major histocompatibility complex, class II, DP beta 1): PMID 11889043
- HLA-DQB1 (major histocompatibility complex, class II, DQ beta 1): PMID 11332992
- HLA-DRB1 (major histocompatibility complex, class II, DR beta 1): PMID 10886240
- HLA-DRB3 (major histocompatibility complex, class II, DR beta 3): PMID 10886240
- HLA-DRB4 (major histocompatibility complex, class II, DR beta 4): PMID 10886240
- HLA-DRB5 (major histocompatibility complex, class II, DR beta 5): PMID 10886240
- HLA-F (major histocompatibility complex, class I, F): PMID 11137213
- HLA-G (major histocompatibility complex, class I, G): PMID 11137218
- IRF1 (interferon regulatory factor 1): PMID 12052885, 15950283
- IRF2 (interferon regulatory factor 2): PMID 15950283
- PLXNA1 (plexin A1): PMID 15814328
- RAB4B (RAB4B, member RAS oncogene family): PMID 17175541
- SLC26A3 (solute carrier family 26 member 3): PMID 9300700
- STAT1 (signal transducer and activator of transcription 1): PMID 12052885

Transcription factor: CIITA (class II major histocompatibility complex transactivator)
